Curated chemical-gene interactions, Comparative Toxicogenomics Database
Organism: Bos taurus

Interactions in context:
- the compound inhibits the reaction [Penicillamine results in decreased activity of CAT protein] (PMID 35191669)

Compound: bicyclo(6.1.0)nonyne (MeSH C556617)
